RPL38: innate immunity interactions
Curated in InnateDB. Organism: Homo sapiens.

RNF2 (RING1B) physically associates with RPL38 (physical association). coimmunoprecipitation, epithelial cell, prostate gland, PMID 24457600